Pentose phosphate pathway in Mycobacterium bovis (strain ATCC BAA-935 / AF2122/97)

Class: Carbohydrate degradation

Member: Transketolase, gene tkt (BQ2027_MB1484C), UniProt P59956, EC 2.2.1.1
  D-sedoheptulose 7-phosphate + D-glyceraldehyde 3-phosphate = aldehydo-D-ribose 5-phosphate + D-xylulose 5-phosphate [RHEA:10508]
  Cofactors: Mg(2+), Ca(2+), Mn(2+), Co(2+), thiamine diphosphate
  Evidence for the pathway: curator inference

Sub-pathway: D-ribose 5-phosphate from D-ribulose 5-phosphate (non-oxidative stage)
Step 1 of 1: Ribose-5-phosphate isomerase B, gene rpiB (BQ2027_MB2492C), UniProt Q7TYI9, EC 5.3.1.6
  aldehydo-D-ribose 5-phosphate = D-ribulose 5-phosphate [RHEA:14657]
  Function: Catalyzes the interconversion of ribulose-5-P and ribose-5-P.
  Evidence for the pathway: by similarity

Sub-pathway: D-glyceraldehyde 3-phosphate and beta-D-fructose 6-phosphate from D-ribose 5-phosphate and D-xylulose 5-phosphate (non-oxidative stage)
Step 2 of 3: Transaldolase, gene tal (BQ2027_MB1483C), UniProt P59955, EC 2.2.1.2
  D-sedoheptulose 7-phosphate + D-glyceraldehyde 3-phosphate = D-erythrose 4-phosphate + beta-D-fructose 6-phosphate [RHEA:17053]
  Location: Cytoplasm
  Function: Transaldolase involved in the non-oxidative phase in the pentose phosphate pathway. Catalyzes the reversible conversion of sedoheptulose-7-phosphate and D-glyceraldehyde 3-phosphate into erythrose-4-phosphate and beta-D-fructose 6-phosphate. Transaldolase is important for the balance of metabolites in the pentose-phosphate pathway.
  Evidence for the pathway: by sequence model

Sub-pathway: D-ribulose 5-phosphate from D-glucose 6-phosphate (oxidative stage)
Step 1 of 3: Glucose-6-phosphate 1-dehydrogenase 1, gene zwf1 (BQ2027_MB1152), UniProt P0A587, EC 1.1.1.49
  D-glucose 6-phosphate + NADP(+) = 6-phospho-D-glucono-1,5-lactone + NADPH + H(+) [RHEA:15841]
  Function: Catalyzes the oxidation of glucose 6-phosphate to 6-phosphogluconolactone.
  Evidence for the pathway: by sequence model
Step 1 of 3: Glucose-6-phosphate 1-dehydrogenase 2, gene zwf2 (BQ2027_MB1482C), UniProt P0A585, EC 1.1.1.49
  D-glucose 6-phosphate + NADP(+) = 6-phospho-D-glucono-1,5-lactone + NADPH + H(+) [RHEA:15841]
  Function: Catalyzes the oxidation of glucose 6-phosphate to 6-phosphogluconolactone.
  Evidence for the pathway: by sequence model
Step 2 of 3: 6-phosphogluconolactonase, gene pgl (BQ2027_MB1480C), UniProt P63339, EC 3.1.1.31
  6-phospho-D-glucono-1,5-lactone + H2O = 6-phospho-D-gluconate + H(+) [RHEA:12556]
